LiuR regulon
Shewanella loihica PV-4, RegPrecise 3

Biological process: Branched-chain amino acid degradation
Regulator family: MerR
Regulator locus tag: Shew_2569
Regulog: LiuR - Shewanellaceae
Regulator type: Transcription factor
Regulation mode: repressor
Size: 25 genes in 7 operons
Method: comparative genomics reconstruction; positions are relative to the first gene's start codon

Regulated operons:
- gltB-gltD. Site: GTTGACGTTAACGTAAGG at -178 (score 5.8). Genes: gltB (Shew_1032): glutamate synthase, large subunit; gltD (Shew_1031): glutamate synthase, small subunit.
- bkdA1-bkdA2-bkdB. Site: GTTTACGTTAACGTAACT at -105 (score 5.7). Genes: bkdA1 (Shew_1925): 3-methyl-2-oxobutanoate dehydrogenase complex, E1 component, alpha subunit; bkdA2 (Shew_1926): 3-methyl-2-oxobutanoate dehydrogenase complex, E1 component, beta subuni; bkdB (Shew_1927): 3-methyl-2-oxobutanoate dehydrogenase complex, E2 component.
- ldh. Site: CTTTACGTTAACGTAAAG at -174 (score 6.5). Genes: ldh (Shew_1555): leucine dehydrogenase.
- aceB-Shew_1276. Site: GTTTACGTAAACGTCAAA at -544 (score 5.7). Genes: aceB (Shew_1275): malate synthase A; Shew_1276: isocitrate lyase.
- liuR-liuA-liuB-liuC-liuD-liuE-liuF-liuG. Site: CTTTACCTTTACGTAAAC at -63 (score 6). Genes: liuR (Shew_2569): branched chain amino acid metabolism regulator, MerR family; liuA (Shew_2570): isovaleryl-CoA dehydrogenase; liuB (Shew_2571): 3-methylcrotonyl CoA carboxylase, beta subunit; liuC (Shew_2572): methylglutaconyl-CoA hydratase; liuD (Shew_2573): methylcrotonyl-CoA carboxylase, biotin-containing subunit; liuE (Shew_2574): hydroxymethylglutaryl-CoA lyase; liuF (Shew_2575): acetyl-CoA:acetoacetate-CoA transferase, beta subunit; liuG (Shew_2576): acetyl-CoA:acetoacetate-CoA transferase, alpha subunit.
- ivdA-ivdB-ivdC-ivdD-ivdE-ivdF-ivdG. Site: CTTTACGTTCGCGTAAAC at -105 (score 5.9). Genes: ivdA (Shew_1667): 3-ketoacyl-CoA thiolase; ivdB (Shew_1668): methylmalonate-semialdehyde dehydrogenase; ivdC (Shew_1669): branched-chain acyl-CoA dehydrogenase; ivdD (Shew_1670): enoyl-CoA hydratase; ivdE (Shew_1671): 3-hydroxyisobutyryl-CoA hydrolase; ivdF (Shew_1672): 3-hydroxyisobutyrate dehydrogenase; ivdG (Shew_1673): 3-hydroxyacyl-CoA dehydrogenase.
- etfB-etfA. Site: GTTGACGTTAACGTCAAC at -100 (score 5.9). Genes: etfB (Shew_2584): electron transfer flavoprotein, beta subunit; etfA (Shew_2583): electron transfer flavoprotein, alpha subunit.
